Text mining of the figure suggests these Homo sapiens genes: CHUK, CASP14, CASP1, CASP9, TNF, BIRC3, TRADD, IKBKB, NR2C2, IKBKG, CASP12, TNFRSF1A, CASP8, TRAF2, CASP2, CASP10, CASP3, CASP4, CASP6, CASP7, CASP5

Caption: A. Pro-survival TNF-α signaling. Secreted TNF-α molecules bind to the death receptor TNFR1. Associated with the cytoplasmic portion of TNFR1 are several adaptor molecules including TRADD, TRAF2 and the serine/threonine kinase RIP1. Upon TNF-α stimulation, RIP1 is poly-ubiquitinated (orange circles) by cIAP2, which enables RIP1 to interact with and activate the kinases IKK and TAK1. These kinases then phosphorylate the inhibitory protein IκBα, which targets it for ubiquitin-mediated degradation. In the absence of IκBα, the newly released NF-κB molecule, p65/p50, is free to move into the nucleus and induce the expression of genes that mediate pro-survival. In particular, NF-κB upregulates the expression of cIAP2, which poly-ubiquitinates RIP1 during pathophysiological conditions to ensure that TNF-α signaling promotes a pro-survival pathway. B. Pro-apoptotic TNF-α signaling. TNF-α binds to TNFR1, which interacts with TRADD, TRAF2 and RIP1. Immediately before and after TNF-α binding, RIP1 remains poly-ubiquitinated, and perhaps competent to activate IKK and/or TAK1, since IκBα still undergoes proteolytic degradation. However, in the absence of p65 and a transcriptionally active NF-κB complex, cIAP2 fails to be expressed. As a consequence of this, the levels of poly-ubiquitinated RIP1 rapidly diminish (light orange circles) and pro-caspase 8 interacts with and becomes activated by hypo-ubiquitinated RIP1. Once activated, caspase 8 activates additional caspases, which execute the ensuing phases of apoptosis.
Paper: An NF-κB p65-cIAP2 Link is Necessary for Mediating Apoptotic Resistance to TNF-α in Gliomas. Xueyan Zhao, et al. J Neurooncol. ;102(3):367-381. PMC3736577, Figure 7
Pathway figure: An NFKB p65-cIAP2 Link is Necessary for Mediating Apoptotic Resistance to TNFA in Gliomas
